Curated lipid reactions of one Homo sapiens enzyme (SwissLipids):

- 1 O2 + 1 5alpha-cholest-7-en-3beta-ol + 2 H+ + 2 [ferrocytochrome b5] => 2 [ferricytochrome b5] + 1 cholesta-5,7-dien-3beta-ol + 2 H2O [RHEA:46557]

The entry described above is SC5D (Lathosterol oxidase, O75845), Homo sapiens.